# chorismatase
EC 3.3.2.13
Class: Hydrolases > Acting on ether bonds > Ether hydrolases
Systematic name: chorismate pyruvate-hydrolase
Also called: chorismate/3,4-dihydroxycyclohexa-1,5-dienoate synthase; fkbO (gene name); rapK (gene name)

Reaction:
- chorismate + H2O = (4R,5R)-4,5-dihydroxycyclohexa-1(6),2-diene-1-carboxylate + pyruvate

Reactions in KEGG:
- Chorismate + H2O <=> (4R,5R)-4,5-Dihydroxycyclohexa-1(6),2-diene-1-carboxylate + Pyruvate (R10583)

Substrates:
- chorismate; H2O

Products:
- (4R,5R)-4,5-dihydroxycyclohexa-1(6),2-diene-1-carboxylate; pyruvate

Pathways:
- Phenylalanine, tyrosine and tryptophan biosynthesis (map00400)

Comment:
- The enzyme found in several bacterial species is involved in the biosynthesis of macrocyclic polyketides.

Orthologs:
- chorismatase (fkbO, rapK, K18239)

History:
- EC 3.3.2.13 created 2013

References:
- Andexer JN et al. Biosynthesis of the immunosuppressants FK506, FK520, and rapamycin involves a previously undescribed family of enzymes acting on chorismate. Proc Natl Acad Sci U S A 108:4776-81 (2011) PMID:21383123
- Juneja P et al. Mechanistic implications for the chorismatase FkbO based on the crystal structure. J Mol Biol 426:105-15 (2014) PMID:24036425
